Complex: Abcg5-Abcg4 complex
Organism: Mus musculus
Source: CORUM 5.0

Subunits:
- Abcg4
- Abcg5